DNA polymerase I (polA, PA5493)

Organism: Pseudomonas aeruginosa PAO1
Location: Cytoplasmic
General function: Involved in nucleic acid binding
Specific function: In addition to polymerase activity, this DNA polymerase exhibits 3' to 5' and 5' to 3' exonuclease activity. It is able to utilize nicked circular duplex DNA as a template and can unwind the parental DNA strand from its template

Gene Ontology:
Component: cell part; intracellular
Function: 3'-5' exonuclease activity; 5'-3' exonuclease activity; binding; catalytic activity; DNA binding; DNA polymerase activity; DNA-directed DNA polymerase activity; exonuclease activity; hydrolase activity; hydrolase activity, acting on ester bonds; nuclease activity; nucleic acid binding; nucleotidyltransferase activity; transferase activity; transferase activity, transferring phosphorus-containing groups
Process: cellular macromolecule metabolic process; cellular nitrogen compound metabolic process; DNA metabolic process; DNA repair; DNA replication; macromolecule metabolic process; metabolic process; nitrogen compound metabolic process; nucleobase, nucleoside, nucleotide and nucleic acid metabolic process